Pathway figure: Activation of the antioxidant signalling pathway by natural remedies against polyQ-induced SCA
Paper: Therapeutic roles of natural remedies in combating hereditary ataxia: A systematic review. Michael Weng Lok Phang, et al. Chin Med. 2021;16:15. PMC7841890, F4
Candidate Homo sapiens genes, from OCR of the figure and alias matching: CYCS, GCLC, GSTP1, SOD2

Caption: Schematic diagram of the activation of the antioxidant signalling pathway by natural remedies against polyQ-induced SCA. PGC-1α peroxisome proliferator-activated receptor γ, NRF2 nuclear factor erythroid 2-related factor 2, ARE antioxidant response element, CYCS cytochrome c, NQO1 NAD(P)H Quinone Dehydrogenase 1, GCLC glutamate-cysteine ligase catalytic subunit, GSTP1 glutathione S-transferase pi 1, SOD2 superoxide dismutase 2, PolyQ polyglutamine, ROS reactive oxygen species
